Curcumin in the Treatment of Alzheimer’s Disease (AD)
Advances of curcumin in nervous system diseases: the effect of regulating oxidative stress and clinical studies. Yuxun Wei, et al. Front Pharmacol. 2024;15(NA). PMC11563972, F2

Mechanisms of Curcumin in the Treatment of Alzheimer’s Disease (AD). The mechanism of AD by affecting oxidative stress with Curcumin (CU). Curcumin reduces the AB and the hyperphosphorylation of tau proteins in the brain. In neuronal cells, curcumin increases the activity of the SOD enzyme to reduce mitochondrial dysfunction caused by oxidative stress. Meanwhile, CU improved the phosphorylation process of the AKT/p38 MAPK pathway to reverse neuronal apoptosis caused by oxidative stress

Automatic matches of the figure's words to Homo sapiens gene names (unchecked): MAPT, SOD1, SOD2, SOD3, APP, SUCLA2, AKT1, AKT2, AKT3, PRKAA1, PRKAA2, PRKAB1, PRKAB2, PRKAG1, PRKAG2, PRKAG3, MAPK1, MAPK3, MAPK11, MAPK12, MAPK13, MAPK14, MAPK8, MAPK9, MAPK10, CRK, AIMP2, GRAP2, AHSA1, POLDIP2
